CHL1 (cell adhesion molecule with homology to L1CAM (close homolog of L1))
Signalling relations curated in SPIKE. Organism: Homo sapiens.

Interacts with: KAT7 (Y2H) [PMID 16169070]